# MexT regulon

Organism: Pseudomonas aeruginosa PAO1
Source: CollecTF

Activated targets (9):
- PA4881, hypothetical protein: site ATCACCCATGTCGATAGACACTAT at NC_002516.2:5477649-5477672, Beta-gal reporter assay, DNA-array expression analysis, EMSA, Motif-discovery, qRT-PCR [RNA], Site directed mutagenesis, PMID 19846594
- PA4623, hypothetical protein: site ATTTCAAACGTCGATGAATACTAT at NC_002516.2:5184415-5184438, Beta-gal reporter assay, DNA-array expression analysis, Motif-discovery, Site directed mutagenesis, PMID 19846594
- PA1744, hypothetical protein: site ATCATTTCTGTCGATAGTTAATAG at NC_002516.2:1887620-1887643, Beta-gal reporter assay, DNA-array expression analysis, Motif-discovery, PMID 19846594
- PA2759, hypothetical protein: site ATCAACCTTATCGATAAGTACCAT at NC_002516.2:3119787-3119810, Beta-gal reporter assay, DNA-array expression analysis, Motif-discovery, PMID 19846594
- PA3229, hypothetical protein: site ATCACCGCCGTCGATCTCGACTAA at NC_002516.2:3616847-3616870, Beta-gal reporter assay, DNA-array expression analysis, Motif-discovery, PMID 19846594
- PA4354, hypothetical protein: site ATCAGCCCTGTCGATAGCGACTAT at NC_002516.2:4881948-4881971, Beta-gal reporter assay, DNA-array expression analysis, Motif-discovery, PMID 19846594
Operon PA2493 to PA2495
  - mexE (PA2493), resistance-nodulation-cell division (RND) multidrug efflux membrane fusion protein MexE: site ATCACTGTTCGTGAT at NC_002516.2:2808641-2808655, Beta-gal reporter assay, EMSA, Site directed mutagenesis, Visual sequence inspection, PMID 20727012
  - mexF (PA2494), resistance-nodulation-cell division (RND) multidrug efflux transporter MexF
  - oprN (PA2495), multidrug efflux outer membrane protein OprN

Regulator gene: Q9I0Z0, transcriptional regulator MexT
